Organism: Homo sapiens

Complexes listed under this subunit:
[this subunit] x2, CALCOCO2 x2 [PDB; PDB:4gxl, PDB:4han]
[this subunit] x4 [PDB; PDB:3ojb, PDB:3ap6, PDB:3vko, PDB:9fxz, PDB:4bme, PDB:6w4z, PDB:7als, PDB:3apb]

Subunit: LGALS8